tryptoquialanine biosynthetic gene cluster (FunBGCs FBGC00073)

Organism: Penicillium aethiopicum IBT 5753
Core enzymes: NRPS, NRPS

Genes, in cluster order
- tqaC (ADY16687.1): short-chain dehydrogenase/reductase TqaC
- tqaD (ADY16688.1): acetyltransferase TqaD
- tqaB (ADY16689.1): nonribosomal peptide synthetase TqaB
- tqaE (ADY16690.1): FAD-dependent monooxygenase TqaE
- tqaM (ADY16691.1): aldolase TqaM
- tqaF (ADY16692.1): dehalogenase TqaF
- tqaK (ADY16693.1): transcription factor TqaK
- tqaL (ADY16694.1): 2OG-Fe(II)-dependent dioxygenase TqaL
- tqaG (ADY16695.1): FAD-linked oxidoreductase TqaG
- tqaH (ADY16696.1): FAD-dependent monooxygenase TqaH
- tqaA (ADY16697.1): nonribosomal peptide synthetase TqaA
- tqaI (ADY16698.1): trypsin-like serine protease TqaI
- tqaJ (ADY16699.1): major facilitator superfamily transporter TqaJ

References: PMID 21299212, doi:10.1021/ja1101085